Pathway figure: Sugar fluxes regulating defense responses under pathogen attack
Paper: Glycans as Modulators of Plant Defense Against Filamentous Pathogens. Chayanika Chaliha, et al. Front Plant Sci. 2018;9:928. PMC6039678, F3

Caption: Sugar fluxes regulating defense responses under pathogen attack. Trehalose-6-phosphate (T-6-P) is central to the metabolic switch between energy intensive processes like starch synthesis and low sugar stress conditions (when under pathogen attack or during plant defense signaling). T-6-P regulates the switch between these two conditions by regulating the multi-functional heterotrimeric stress regulator, SnRK1. SnRK1 can perceive low sugar stress and mediate defense against pathogens through post translational modification of key metabolic enzymes, activating PCD and bZIP (basic leucine zipper) mediated transcriptional reprogramming. Trehalose on the other hand can also sense pathogen stress and respond by activating defense genes and blocking the energy intensive starch biosynthesis. Sucrose regulates defense signaling both positively and negatively by activating secondary metabolite production under low sugar conditions on one hand and inhibiting SnRK1 on the other, during normal conditions. Additionally, the mitochondrial HXKs are also implicated in activating PCD and defense gene activation during pathogen attack. However, little is known if Glucose mediates the process. Thus, the components of signalling pathway of sugars (like sucrose, glucose and trehalose) that maintains the balance between stress conditions and homeostatsis are yet to be discovered and are indicated by “?” in the figure.
